MNXR161763: Phospholipid: diacylglycerol acyltransferase (14:0/14:0/16:1(9Z))

Reaction: 1-18:2(9Z,12Z)-2-lysophosphatidylcholine + Triacylglycerol (14:0/14:0/16:1(9Z)) = Phosphatidylcholine(18:2(9Z,12Z)/16:1(9Z)) + 1,2 ditetradecanoylglycerol
Not balanced or not checked.
Compounds:
- 1-18:2(9Z,12Z)-2-lysophosphatidylcholine (MNXM1091653; biggM:1agpc182)
- Triacylglycerol (14:0/14:0/16:1(9Z)) (MNXM1094158; biggM:tag1401401619Z)
- Phosphatidylcholine(18:2(9Z,12Z)/16:1(9Z)) (MNXM1093780; biggM:pc182n61619Z)
- 1,2 ditetradecanoylglycerol (MNXM2902; chebi:83320), C31H60O5, charge 0, SMILES CCCCCCCCCCCCCC(=O)OCC(CO)OC(=O)CCCCCCCCCCCCC

The same reaction in each source database:
- BiGG PLDAGAT_MYRS_MYRS_HDE_PC_8_c (Phospholipid: diacylglycerol acyltransferase (14:0/14:0/16:1(9Z))): 1-18:2(9Z,12Z)-2-lysophosphatidylcholine + Triacylglycerol (14:0/14:0/16:1(9Z)) = 1,2-Diacyl-sn-glycerol (ditetradecanoyl, n-C14:0) + Phosphatidylcholine(18:2(9Z,12Z)/16:1(9Z))
